Regulatory network model of DNA replication coupled with nicotinamide
Reconstruction of pathway modification induced by nicotinamide using multi-omic network analyses in triple negative breast cancer. Ji Young Kim, et al. Sci Rep. 2017;7:3466. PMC5471278, F5

Regulatory network model of DNA replication coupled with nicotinamide. (a) The colors of the border and inside circle indicate the expression levels of transcriptome and proteome data, respectively. Gray edge indicates the protein-protein interaction based on the STRING database, whereas the arrows and inhibition symbols represent the activation and repression information. Nodes with asterisks indicate that the protein was assessed by only western blotting without the use of proteome data. There is no significant difference regarding the expression level if the color of the node is gray. Blue circle clustering highlights the complex enzymes of proteins. (b) Proposed model of nicotinamide-induced DNA replication interaction network. Networks are represented to reflect proteome, transcriptome and western blotting. Red indicates increased expression, blue indicates decreased expression and gray indicates no significant difference. Abbreviations: ac - acetylation, p - phosphorylation, WB - western blot.

Automatic matches of the figure's words to Homo sapiens gene names (unchecked): DBF4, SIRT1, CDC7, MCM2, MCM3
Automatic matches of the figure's words to Mus musculus gene names (unchecked): Dbf4, Sirt1, Cdc7, Mcm2, Mcm3, Cm
